ModelSEED model template for fungi. Each reaction is followed by the functional roles that bring it into a model.

NAD + 2 L-Glutamate <=> NADH + 2-Oxoglutarate + L-Glutamine + H+ (rxn00069; conditional)
NADP + 2 L-Glutamate <=> NADPH + 2-Oxoglutarate + L-Glutamine + H+ (rxn00085; conditional)
  requires: Glutamate synthase [NADPH] small chain (EC 1.4.1.13) AND Glutamate synthase [NADPH] large chain (EC 1.4.1.13)
H2O + NAD + L-Glutamate <=> NADH + NH3 + 2-Oxoglutarate + H+ (rxn00182; conditional)
  requires: NAD-specific glutamate dehydrogenase (EC 1.4.1.2), large form OR NAD-specific glutamate dehydrogenase (EC 1.4.1.2) OR NAD-specific glutamate dehydrogenase (EC 1.4.1.2), eukaryotic type OR glutamate dehydrogenase [NAD(P)+] (EC 1.4.1.3)
H2O + NADP + L-Glutamate <=> NADPH + NH3 + 2-Oxoglutarate + H+ (rxn00184; conditional)
  requires: NADP-specific glutamate dehydrogenase (EC 1.4.1.4)
H+ + H2CO3 <=> H2O + CO2 (rxn00102; conditional)
  requires: Carbonic anhydrase 2 (EC 4.2.1.1) OR Carbonic anhydrase (EC 4.2.1.1) OR carbonate dehydratase (EC 4.2.1.1)
H2O + NAD + NH3 <=> NADH + 2 H+ + Hydroxylamine (rxn00109; conditional)
  requires: hydroxylamine reductase (EC 1.7.99.1)
H2O + 2 ATP + CO2 + NH3 <=> 2 ADP + Phosphate + 3 H+ + Carbamoylphosphate (rxn00113; conditional)
ATP + Carbamate <=> ADP + Carbamoylphosphate (rxn01016; conditional)
2 H2O + H+ + R-CN <=> NH3 + Carboxylic acid (rxn00388; conditional)
  requires: arylacetonitrilase (EC 3.5.5.5)
H2O + Cytochrome c3+ + NO <=> Nitrite + Cytochrome c2+ (rxn00567; conditional)
  requires: Cytochrome cd1 nitrite reductase (EC:1.7.2.1)
3 NADH + 4 H+ + Nitrite => 2 H2O + 3 NAD + NH3 (rxn00568; conditional)
  requires: Nitrite reductase probable electron transfer 4Fe-S subunit (EC 1.7.1.4) OR Nitrite reductase probable [NAD(P)H] subunit (EC 1.7.1.4) OR (Assimilatory nitrate reductase large subunit (EC:1.7.99.4) AND Nitrite reductase [NAD(P)H] large subunit (EC 1.7.1.4) AND Nitrite reductase [NAD(P)H] small subunit (EC 1.7.1.4))
H2O + NAD + Nitrite <=> NADH + 2 H+ + Nitrate (rxn00571; conditional)
3 NADPH + 4 H+ + Nitrite => 2 H2O + 3 NADP + NH3 (rxn00569; conditional)
  requires: Nitrite reductase [NAD(P)H] small subunit (EC 1.7.1.4) OR Nitrite reductase probable electron transfer 4Fe-S subunit (EC 1.7.1.4) OR Nitrite reductase probable [NAD(P)H] subunit (EC 1.7.1.4) OR Nitrite reductase [NAD(P)H] large subunit (EC 1.7.1.4)
H2O + NADP + Nitrite <=> NADPH + 2 H+ + Nitrate (rxn00572; conditional)
NADH + H+ + 2 NO => H2O + NAD + Nitrous oxide (rxn01806; conditional)
  requires: Nitric-oxide reductase subunit B (EC 1.7.99.7) OR Nitric-oxide reductase subunit C (EC 1.7.99.7)
H+ + H2CO3 + Cyanate <=> CO2 + Carbamate (rxn02529; conditional)
  requires: Cyanate hydratase (EC 4.2.1.104)
2 H+ + Carbamate <=> CO2 + NH3 (rxn05064; conditional)
  requires: Cyanate hydratase (EC 4.2.1.104)
2 H2O + NH3 + 6 Cytochrome c3+ <=> H+ + Nitrite + 6 Cytochrome c2+ (rxn03978; conditional)
  requires: Cytochrome c552 precursor (EC 1.7.2.2) OR nitrite reductase (cytochrome; ammonia-forming) (EC 1.7.2.2)
H2O + NO + Oxidized azurin <=> H+ + Nitrite + Reduced azurin (rxn05890; conditional)
  requires: Copper-containing nitrite reductase (EC 1.7.2.1)
3 H+ + Nitrate + 2 Ferrocytochrome <=> H2O + Nitrite + 2 Ferricytochrome (rxn11973; conditional)
2 H2O + NH3 + 6 Oxidizedferredoxin <=> 7 H+ + Nitrite + 6 Reducedferredoxin (rxn05893; conditional)
  requires: Ferredoxin--nitrite reductase (EC 1.7.7.1)
16 H2O + 16 ATP + N2 + 8 Reducedferredoxin <=> 16 ADP + 16 Phosphate + 2 NH3 + 6 H+ + 8 Oxidizedferredoxin + H2 (rxn06874; conditional)
  requires: Nitrogenase (vanadium-iron) delta chain (EC 1.18.6.1) OR Nitrogenase (vanadium-iron) alpha chain (EC 1.18.6.1) OR Nitrogenase (iron-iron) delta chain (EC 1.18.6.1) OR Nitrogenase (iron-iron) reductase and maturation protein AnfH OR Nitrogenase (molybdenum-iron) alpha chain (EC 1.18.6.1) OR Nitrogenase (molybdenum-iron) beta chain (EC 1.18.6.1) OR Nitrogenase (molybdenum-iron) reductase and maturation protein NifH OR Nitrogenase (iron-iron) alpha chain (EC 1.18.6.1) OR Nitrogenase (iron-iron) beta chain (EC 1.18.6.1) OR Nitrogenase (vanadium-iron) beta chain (EC 1.18.6.1)

Name of this pathway: Nitrogen metabolism